Cebpa (CCAAT/enhancer binding protein alpha)
Mus musculus, PhosphoSitePlus regulatory sites

Protein type: DNA-binding; Transcription factor
UniProt: P53566

Modified sites with a known effect (5):
- S21 phosphorylation: PMSSHLQsPPHAPSN | function: activity, induced | process: transcription, altered | note: impaired glucose uptake and Glut 4 expression | PMID 18408001
- R35 dimethylation: NAAFGFPrGAGPAPP | function: molecular association, regulation | process: cell differentiation, inhibited | protein binding: PU.1 (disrupted) | note: higher PU.1 binding in C/EBP-alfa R35A-induced cells than in C/EB-alphaa WT-induced cells | PMID 37365888
- S193 phosphorylation: PPPHPHAsPAHLAAP | function: activity, induced; protein degradation; molecular association, regulation; ubiquitination; intracellular localization; phosphorylation | process: cell cycle regulation; carcinogenesis, inhibited; carcinogenesis, altered; apoptosis, induced; cell growth, inhibited; transcription, induced; signaling pathway regulation; transcription, altered; cell differentiation, induced; cell growth, induced; translation, induced; transcription, inhibited; cell growth, altered | protein binding: CDK2 (induced); HDAC1 (disrupted); SMARCA2 (induced); E2F4 (induced); HDAC1 (induced); BRMS1L (induced); CDK4 (induced); Rb (disrupted); PSMD10 (induced); HP1 alpha (induced); p300 (induced); C/EBP-beta (induced) | other binding: DNA (induced) | note: induces SMAD2 phosphorylation, regulates the C/EBPa-p300 pathway | PMID 15107404; 15684384; 16537903; 17290224; 20516642; 20698834; 24273171; 26487680; 27373160; 29159818; 30089269; 34245919; 37967813
- T222 phosphorylation: HLQPGHPtPPPTPVP | process: transcription, induced; transcription, inhibited | PMID 10567568; 17290224
- T226 phosphorylation: GHPTPPPtPVPSPHA | process: transcription, induced; transcription, inhibited | PMID 10567568; 17290224
